Relations of Homo sapiens RPS6P1 in Comparative Toxicogenomics Database, through Pathway Commons

RPS6P1 is affected by chloropicrin [PMID 26352163, 28476498]; temozolomide [PMID 31758290].